Pathway figure: Accumulation of diverse BIAs and the proposed BIA biosynthetic pathway in M
Paper: Lineage‐Specific CYP80 Expansion and Benzylisoquinoline Alkaloid Diversity in Early‐Diverging Eudicots. Zhoujie An, et al. Adv Sci (Weinh). 2024 May;11(19). PMC11109638, F3

Caption: Accumulation of diverse BIAs and the proposed BIA biosynthetic pathway in M. dauricum. The shaded regions indicate the different BIA structural types, including bisBIAs, protoberberines, aporphines, sinomenines, and acutumines. The mean values of five replicates (n = 5 biologically independent samples) were used to calculate the relative proportions of BIAs accumulated in roots and aboveground tissues, indicated as yellow and green circles, respectively. Raw data were sourced from Data S2. RH (root hair), R (root), S (stem), L (leaf), YL (young leaf), and YS (young stem). Dashed arrows indicate unknown steps
